GalR regulon
Leuconostoc mesenteroides subsp. mesenteroides ATCC 8293, RegPrecise 3

Biological process: Galactosides utilization; Galactose utilization
Effector: Galactose
Regulator family: LacI
Regulator locus tag: LEUM_0881
Regulog: GalR - Lactobacillaceae
Regulator type: Transcription factor
Regulation mode: repressor
Size: 4 genes in 1 operons
Method: comparative genomics reconstruction; positions are relative to the first gene's start codon

Regulated operons:
Operon galR-melA-galK-galT
  Site: TACTTTTTAGTAAATATTT at -106 (score 5.1)
  galR (LEUM_0881): Galactose utilization transcriptional regulator GalR, LacI family
  melA (LEUM_0882): Alpha-galactosidase (EC 3.2.1.22)
  galK (LEUM_0883): Galactokinase (EC 2.7.1.6)
  galT (LEUM_0884): Galactose-1-phosphate uridylyltransferase (EC 2.7.7.10)
